HSPB6: pathway-derived functional interactions
Reactome functional interaction network. Organism: Homo sapiens.

- HSPB6 is acted on by [expression control] HDAC2.